Curated chemical-gene interactions, Comparative Toxicogenomics Database
Organism: Rattus norvegicus

The compound results in decreased expression of mRNA:
- Myh7, Nppb, Tgfb1 (PMID 15667801)
- Col1a1, Mmp2 (PMID 11851355)

The compound affects the expression of protein:
- Bax, Bcl2 (PMID 10728395)

The compound results in decreased degradation of protein:
- Kng1 (PMID 2535056)

The compound results in increased expression of protein:
- Ren (PMID 9179393)

The compound results in decreased activity of protein:
- Tgfb1 (PMID 20551625)

The compound results in increased expression of mRNA:
- Timp4 (PMID 11851355)

Interactions in context:
- the compound inhibits the reaction [Carbon Tetrachloride results in increased expression of ALPL protein] (PMID 26862777)
- the compound inhibits the reaction [Tacrolimus results in decreased expression of BMP7 protein] (PMID 17703430)
- the compound inhibits the reaction [Carbon Tetrachloride results in decreased activity of CAT protein] (PMID 26862777)
- [Streptozocin co-treated with Resveratrol co-treated with the compound] results in decreased expression of CCN2 protein (PMID 31062909)
- [Streptozocin co-treated with Resveratrol co-treated with the compound] results in increased phosphorylation of FOXO3 protein (PMID 31062909)
- the compound inhibits the reaction [Carbon Tetrachloride results in increased expression of GOT1 protein] (PMID 26862777)
- the compound inhibits the reaction [Carbon Tetrachloride results in increased expression of GPT protein] (PMID 26862777)
- the compound inhibits the reaction [Streptozocin results in increased phosphorylation of MAPK8 protein] (PMID 31062909)
- [Resveratrol co-treated with the compound] inhibits the reaction [Streptozocin results in increased phosphorylation of MAPK8 protein] (PMID 31062909)
- Metoprolol inhibits the reaction [[the compound co-treated with Sodium Chloride deficiency] results in increased expression of NOS1 protein] (PMID 11832429)
- Metoprolol inhibits the reaction [the compound promotes the reaction [Sodium Chloride deficiency results in increased expression of NOS1 mRNA]] (PMID 11832429)
- [the compound co-treated with Sodium Chloride deficiency] results in increased expression of NOS1 protein (PMID 11832429)
- the compound promotes the reaction [Sodium Chloride deficiency results in increased expression of NOS1 mRNA] (PMID 11832429)
- [the compound co-treated with Sodium Chloride deficiency] results in increased expression of PTGS2 protein (PMID 11832429)
- the compound promotes the reaction [Sodium Chloride deficiency results in increased expression of PTGS2 mRNA] (PMID 11832429)
- the compound inhibits the reaction [Isoproterenol results in increased expression of REN protein] (PMID 9539862)
- the compound promotes the reaction [Sodium Chloride deficiency results in increased activity of REN protein] (PMID 11832429)
- the compound promotes the reaction [Sodium Chloride deficiency results in increased expression of REN mRNA] (PMID 11832429)
- the compound inhibits the reaction [Streptozocin results in increased expression of RHOA protein] (PMID 31062909)
- [Resveratrol co-treated with the compound] inhibits the reaction [Streptozocin results in increased expression of RHOA protein] (PMID 31062909)
- the compound inhibits the reaction [Streptozocin results in increased expression of ROCK2 protein] (PMID 31062909)
- [Resveratrol co-treated with the compound] inhibits the reaction [Streptozocin results in increased expression of ROCK2 protein] (PMID 31062909)
- [Streptozocin co-treated with Resveratrol co-treated with the compound] results in increased expression of SIRT1 protein (PMID 31062909)
- the compound inhibits the reaction [SLC15A2 protein results in increased uptake of glycylsarcosine] (PMID 18713951)
- [Streptozocin co-treated with Resveratrol co-treated with the compound] results in decreased phosphorylation of SMAD2 protein (PMID 31062909)
- the compound inhibits the reaction [Tacrolimus results in increased expression of TGFB1 protein] (PMID 17703430)
- [Streptozocin co-treated with the compound] results in increased expression of TGFB1 protein (PMID 31062909)
- [Streptozocin co-treated with Resveratrol co-treated with the compound] results in increased expression of TGFB1 protein (PMID 31062909)
- [Streptozocin co-treated with Resveratrol co-treated with the compound] results in decreased expression of TGFBR3 protein (PMID 31062909)

Effects on cell and tissue processes:
- the compound results in decreased apoptotic process, in Heart, Myocytes, Cardiac (PMID 10728395)
- the compound results in increased oxidative phosphorylation, in Liver, Mitochondria (PMID 9525068)
- the compound inhibits the reaction [Carbon Tetrachloride results in increased positive regulation of inflammatory response], in Liver (PMID 26862777)
- the compound inhibits the reaction [Carbon Tetrachloride results in increased positive regulation of reactive oxygen species biosynthetic process], in Liver (PMID 26862777)
- the compound results in increased positive regulation of urine volume, in Urinary Tract (PMID 7635531)
- Indomethacin inhibits the reaction [the compound results in decreased regulation of blood pressure], in Cardiovascular System (PMID 7635531)
- the compound inhibits the reaction [POMC results in increased regulation of blood pressure], in Cardiovascular System (PMID 10658937)
- the compound results in decreased regulation of blood pressure, in Cardiovascular System (PMID 12022243, 7635531, 8564243)
- the compound results in decreased response to oxidative stress, in Kidney (PMID 20551625)
- the compound inhibits the reaction [Norepinephrine results in increased vasoconstriction], in Aorta (PMID 8994995)
- the compound promotes the reaction [Acetylcholine inhibits the reaction [Norepinephrine results in increased vasoconstriction]], in Aorta (PMID 17139187)
- the compound promotes the reaction [Nitroprusside inhibits the reaction [Norepinephrine results in increased vasoconstriction]], in Aorta (PMID 17139187)
- the compound promotes the reaction [Acetylcholine results in increased vasodilation], in Aorta (PMID 8994995)
- the compound promotes the reaction [Acetylcholine results in increased vasodilation], in Blood Vessels (PMID 12022243)
- the compound promotes the reaction [KNG1 protein modified form results in increased vasodilation], in Aorta (PMID 8994995)
- the compound results in increased vasodilation, in Aorta (PMID 17139187)

Compound: Ramipril (MeSH D017257)
